Phenylbutazone Action Pathway
Source: PathBank, through Pathway Commons. Organism: Homo sapiens.
Pathway Commons derived these pairs by rule from the database's reactions. Any PMIDs belong to those reactions, and may not test the pair.

Binary relations derived from the pathway's reactions:
- ALOX15 catalyses a step that precedes the step catalysed by GPX1 [PMID 1662607, 2217179, 2318885, 2377602, 2501828, 6816802 and 6 more].
- ALOX5 catalyses a step that precedes the step catalysed by GPX1 [PMID 3006030, 3118366, 3164719, 6816802, 8428933, 10549853 and 3 more]; LTA4H [PMID 1897988, 2995393, 3006030, 3118366, 3164719, 6322165 and 13 more].
- PLA2G4B catalyses a step that precedes the step catalysed by ALOX12, ALOX15, ALOX15B, ALOX5.
- PTGDS catalyses a step that precedes the step catalysed by AKR1C3 [PMID 8093029].
- PTGS1 catalyses a step that precedes the step catalysed by PTGES [PMID 1907252, 10922363, 11847219, 14511332]; PTGIS [PMID 1380156, 1907252, 2120373, 2491846, 4514999, 7947975 and 4 more]; PTGS2 [PMID 1380156, 4514999, 4521806, 4776443, 7947975, 9139685 and 9 more]; TBXAS1 [PMID 945611, 1380156, 1907252, 4514999, 7925341, 7947975 and 4 more].
- PTGS2 catalyses a step that precedes the step catalysed by PTGES [PMID 1907252, 10922363, 11847219, 14511332, 16373578]; PTGIS [PMID 1380156, 1907252, 2120373, 2491846, 4514999, 7947975 and 5 more]; PTGS1 [PMID 1380156, 4514999, 4521806, 4776443, 7947975, 9139685]; TBXAS1 [PMID 945611, 1380156, 4514999, 7925341, 7947975, 9139685 and 4 more].
- 5-HPETE is consumed under control of ALOX5, GPX1.
- Each of Lecithin, PC(14:0/20:4(5Z,8Z,11Z,14Z)), 1-myristoyl-sn-glycero-3-phosphocholine is consumed under control of PLA2G4B.
- 11,12-EET is consumed under control of EPHX2.
- dioxygen is consumed under control of CYP2U1, CYP4A11, CYP4F8.
- prostaglandin E2 is consumed under control of CBR1 [PMID 7005231, 18493841].
- prostaglandin H2 is consumed under control of PRXL2B [PMID 18006499, 20950588]; PTGDS [PMID 20667974]; PTGES [PMID 10922363, 12835322, 18682561]; PTGIS [PMID 15115769, 17641676]; TBXAS1 [PMID 7925341, 11297515, 11465543, 18264100].
- prostaglandin D2 is consumed under control of AKR1C3 [PMID 3862115, 15047184, 19010312, 19997560, 20036328].
- 15(S)-HPETE is consumed under control of CYP2C8; GPX1 [PMID 2501828].
- leukotriene B4 is consumed under control of CYP4F2 [PMID 9539102, 9799565].
- leukotriene A4 is consumed under control of LTA4H [PMID 2995393, 6490615]; LTC4S [PMID 7937884, 8052639].
- arachidonic acid is consumed under control of ALOX12B [PMID 30258081]; ALOX12 [PMID 17027136]; ALOX15B, CYP2E1, CYP2J2, CYP2U1, CYP4F8, PLA2G4B; ALOX15 [PMID 8305483, 23872364]; ALOX5 [PMID 18295198, 18951527, 30258081]; CYP2B6, CYP2C8 [PMID 12675279]; CYP4A11, CYP4F3 [PMID 30259074]; PTGS1 [PMID 9266823, 10718109, 12538810, 12545150, 16141368, 20933508]; PTGS2 [PMID 8621535, 9266823, 10718109, 12538810, 18297109, 21857970 and 1 more].
- glutathione is consumed under control of GPX1 [PMID 10833429, 10919671, 12398934, 12829378, 23152058, 25047527]; LTC4S.
- leukotriene C4 is consumed under control of GGT1 [PMID 6122208, 21447318].
- prostaglandin G2 is consumed under control of PTGS1, PTGS2 [PMID 1380156, 4514999, 7947975, 9139685].
- Each of 11H-14,15-EETA, 15H-11,12-EETA is consumed under control of CYP2C8.
- Each of 14,15-EET, 5,6-EET, 8,9-EET is consumed under control of EPHX2 [PMID 12468260, 15096040].
- 5-HPETE is used to produce 5(S)-HETE, glutathione disulfide, leukotriene A4.
- Each of Lecithin, PC(14:0/20:4(5Z,8Z,11Z,14Z)) is used to produce 1-myristoyl-sn-glycero-3-phosphocholine, arachidonic acid.
- 11,12-EET is used to produce (5Z,8Z,14Z)-11,12-dihydroxyicosatrienoic acid.
- dioxygen is used to produce 20-HETE, water.
- prostaglandin E2 is used to produce prostaglandin F2alpha [PMID 7005231, 18493841]; prostaglandin A2 [PMID 2717650, 5903721].
- prostaglandin I2 is used to produce 6-oxoprostaglandin F1alpha [PMID 15115769].
- prostaglandin H2 is used to produce prostaglandin E2 [PMID 10922363, 12835322, 18682561]; prostaglandin I2 [PMID 15115769, 17641676]; prostaglandin F2alpha [PMID 10622721, 14979715, 16475787, 18006499, 20950588]; prostaglandin D2 [PMID 11672424, 12627223, 20667974]; thromboxane A2 [PMID 7925341, 11465543].
- prostaglandin D2 is used to produce prostaglandin J2 [PMID 11907120]; 11-epi-prostaglandin F2alpha [PMID 3862115, 15047184].
- 12(S)-HPETE is used to produce 12(S)-HETE [PMID 6816802, 8428933, 11115402]; 12-oxo-ETE.
- thromboxane A2 is used to produce thromboxane B2 [PMID 1059088, 11297515].
- 15(S)-HPETE is used to produce 15(S)-HETE [PMID 2501828]; 11H-14,15-EETA, 15H-11,12-EETA, 5,6-Ep-15S-HETE, glutathione disulfide.
- 20-hydroxy-leukotriene B4 is used to produce 20-hydroxy-20-oxoleukotriene B4.
- leukotriene B4 is used to produce 20-hydroxy-leukotriene B4 [PMID 9539102, 9799565]; 12-dehydro-leukotriene B4 [PMID 8394361, 8576264, 9461497].
- leukotriene A4 is used to produce leukotriene B4 [PMID 2995393, 6490615]; leukotriene C4 [PMID 7937884, 8052639].
- arachidonic acid is used to produce 11,12-EET, 12(R)-HPETE, 12(S)-HPETE, 14,15-EET, 15(S)-HPETE, 16(R)-HETE, 19(S)-HETE, 20-HETE, 5,6-EET, 5-HPETE, 8(S)-HPETE, 8,9-EET, 8beta-prostane, Lecithin, PC(14:0/20:4(5Z,8Z,11Z,14Z)), prostaglandin G2, water.
- glutathione is used to produce 15(S)-HETE, 5(S)-HETE, glutathione disulfide, leukotriene C4.
- leukotriene C4 is used to produce L-glutamic acid; leukotriene D4 [PMID 6122208, 21447318].
- prostaglandin J2 is used to produce 13,14-dihydro-Delta(12)-prostaglandin J2 [PMID 11907120].
- prostaglandin C2 is used to produce prostaglandin B2 [PMID 234423, 11301410].
- prostaglandin G2 is used to produce prostaglandin H2 [PMID 1380156, 4514999, 7947975, 9139685].
- prostaglandin A2 is used to produce prostaglandin C2 [PMID 234423, 11301410].
- 13,14-dihydro-Delta(12)-prostaglandin J2 is used to produce 15-deoxy-Delta(12,14)-prostaglandin J2 [PMID 11907120].
- 6-oxoprostaglandin F1alpha is used to produce 6-oxoprostaglandin E1.
- 5(S)-HETE is used to produce 5-oxo-ETE [PMID 1326548].
- thromboxane B2 is used to produce 11-dehydro-thromboxane B2 [PMID 3461463, 3823488, 8200461].
- 8beta-prostane is used to produce 2,3-dinor-8-epi-prostaglandin F1alpha, 2,3-dinor-8-epi-prostaglandin F2alpha.
- 11H-14,15-EETA is used to produce 11,14,15-trihydroxy-(5Z,8Z,12E)-icosatrienoic acid.
- 12(R)-HPETE is used to produce 12(R)-HETE [PMID 6816802, 8428933, 11115402].
- 14,15-EET is used to produce (5Z,8Z,11Z)-14,15-dihydroxyicosatrienoic acid [PMID 12468260, 15096040].
- 15H-11,12-EETA is used to produce 11,12,15-THETA.
- 5,6-EET is used to produce 5,6-DHET [PMID 12468260, 15096040].
- 8(S)-HPETE is used to produce 8(S)-HETE.
- 8,9-EET is used to produce (5Z,11Z,14Z)-8,9-dihydroxyicosatrienoic acid [PMID 12468260, 15096040].
- 5,6-Ep-15S-HETE is used to produce leukotriene A4.
- 1-myristoyl-sn-glycero-3-phosphocholine is used to produce Lecithin, PC(14:0/20:4(5Z,8Z,11Z,14Z)).
- AKR1C3 controls production of 11-epi-prostaglandin F2alpha [PMID 3862115, 15047184].
- ALOX12 controls production of 12(S)-HPETE [PMID 2217179, 2318885, 2377602, 8334154].
- ALOX12B controls production of 12(R)-HPETE [PMID 9618483].
- ALOX15 controls production of 15(S)-HPETE [PMID 1662607, 8334154, 11839751, 17662651, 18570379].
- ALOX15B controls production of 8(S)-HPETE.
- ALOX5 controls production of 5-HPETE; leukotriene A4 [PMID 3006030, 3118366, 3164719].
- CBR1 controls production of prostaglandin F2alpha [PMID 7005231, 18493841].
- CYP2B6 controls production of 11,12-EET [PMID 8651708]; 14,15-EET, 5,6-EET, 8,9-EET [PMID 8631948, 8651708, 8913342, 11451964].
- CYP2C8 controls production of 11,12,15-THETA, 11,14,15-trihydroxy-(5Z,8Z,12E)-icosatrienoic acid, 11H-14,15-EETA, 15H-11,12-EETA, 16(R)-HETE.
- Each of CYP2E1, CYP2J2 controls production of 19(S)-HETE.
- CYP2U1 controls production of 19(S)-HETE, water; 20-HETE [PMID 9618440, 12432928, 14660610, 15258110, 15611369].
- CYP4A11 controls production of water; 20-HETE [PMID 9618440, 12432928, 14660610, 15258110, 15611369, 30259074].
- CYP4F2 controls production of 20-hydroxy-leukotriene B4 [PMID 9539102, 9799565].
- CYP4F3 controls production of 20-HETE [PMID 30259074].
- CYP4F8 controls production of 20-HETE, water.
- EPHX2 controls production of (5Z,11Z,14Z)-8,9-dihydroxyicosatrienoic acid, (5Z,8Z,11Z)-14,15-dihydroxyicosatrienoic acid, (5Z,8Z,14Z)-11,12-dihydroxyicosatrienoic acid, 5,6-DHET [PMID 12468260, 15096040].
- GGT1 controls production of L-glutamic acid; leukotriene D4 [PMID 6122208, 21447318].
- GPX1 controls production of 15(S)-HETE [PMID 2501828]; glutathione disulfide; 5(S)-HETE [PMID 6816802, 8428933, 10549853, 11115402].
- LTA4H controls production of leukotriene B4 [PMID 2827578, 2995393, 6490615, 17371808, 20840853].
- LTC4S controls production of leukotriene C4 [PMID 7937884, 8052639, 10666225].
- PLA2G4B controls production of 1-myristoyl-sn-glycero-3-phosphocholine, Lecithin, PC(14:0/20:4(5Z,8Z,11Z,14Z)), arachidonic acid.
- PRXL2B controls production of prostaglandin F2alpha [PMID 18006499, 20950588].
- PTGDS controls production of prostaglandin D2 [PMID 20667974].
- PTGES controls production of prostaglandin E2 [PMID 10922363, 12835322, 17369862, 18682561, 19428335, 20042640].
- PTGIS controls production of prostaglandin I2 [PMID 15115769, 17641676].
- Each of PTGS1, PTGS2 controls production of prostaglandin H2 [PMID 1380156, 4514999, 7947975, 9139685]; prostaglandin G2 [PMID 4521806, 4776443].
- TBXAS1 controls production of thromboxane A2 [PMID 7925341, 11465543].
- Each of 5-HPETE, 15(S)-HPETE, leukotriene A4 reacts with glutathione.
- dioxygen reacts with arachidonic acid.
- arachidonic acid reacts with 1-myristoyl-sn-glycero-3-phosphocholine.

Genes (29): AKR1C3, ALOX12, ALOX12B, ALOX15, ALOX15B, ALOX5, CBR1, CYP2B6, CYP2C8, CYP2E1, CYP2J2, CYP2U1, CYP4A11, CYP4F2, CYP4F3, CYP4F8, EPHX2, GGT1, GPX1, LTA4H, LTC4S, PLA2G4B, PRXL2B, PTGDS, PTGES, PTGIS, PTGS1, PTGS2, TBXAS1
Small molecules (65): (5Z,11Z,14Z)-8,9-dihydroxyicosatrienoic acid; (5Z,8Z,11Z)-14,15-dihydroxyicosatrienoic acid; (5Z,8Z,14Z)-11,12-dihydroxyicosatrienoic acid; 1-myristoyl-sn-glycero-3-phosphocholine; 11,12,15-THETA; 11,12-EET; 11,14,15-trihydroxy-(5Z,8Z,12E)-icosatrienoic acid; 11-dehydro-thromboxane B2; 11-epi-prostaglandin F2alpha; 11H-14,15-EETA; 12(R)-HETE; 12(R)-HPETE; 12(S)-HETE; 12(S)-HPETE; 12-dehydro-leukotriene B4; 12-oxo-ETE; 13,14-dihydro-Delta(12)-prostaglandin J2; 14,15-EET; 15(S)-HETE; 15(S)-HPETE; 15-deoxy-Delta(12,14)-prostaglandin J2; 15H-11,12-EETA; 16(R)-HETE; 19(S)-HETE; 2,3-dinor-8-epi-prostaglandin F1alpha; 2,3-dinor-8-epi-prostaglandin F2alpha; 20-HETE; 20-hydroxy-20-oxoleukotriene B4; 20-hydroxy-leukotriene B4; 5(S)-HETE; 5,6-DHET; 5,6-EET; 5,6-Ep-15S-HETE; 5-HPETE; 5-oxo-ETE; 6-oxoprostaglandin E1; 6-oxoprostaglandin F1alpha; 8(S)-HETE; 8(S)-HPETE; 8,9-EET; 8beta-prostane; L-glutamic acid; Lecithin; PC(14:0/20:4(5Z,8Z,11Z,14Z)); arachidonic acid; dioxygen; glutathione; glutathione disulfide; leukotriene A4; leukotriene B4; leukotriene C4; leukotriene D4; prostaglandin A2; prostaglandin B2; prostaglandin C2; prostaglandin D2; prostaglandin E2; prostaglandin F2alpha; prostaglandin G2; prostaglandin H2; prostaglandin I2; prostaglandin J2; thromboxane A2; thromboxane B2; water